Pathway: L-histidine degradation into L-glutamate
Organism: Shewanella sp. (strain MR-7)

Class: Amino-acid degradation

Sub-pathway: N-formimidoyl-L-glutamate from L-histidine
Step 2 of 3: Urocanate hydratase, gene hutU (Shewmr7_0094), UniProt Q0I0K5, EC 4.2.1.49
  4-imidazolone-5-propanoate = trans-urocanate + H2O [RHEA:13101]
  Cofactors: NAD(+)
  Location: Cytoplasm
  Function: Catalyzes the conversion of urocanate to 4-imidazolone-5-propionate.
  Evidence for the pathway: by sequence model
Step 3 of 3: Imidazolonepropionase, gene hutI (Shewmr7_0092), UniProt Q0I0K7, EC 3.5.2.7
  4-imidazolone-5-propanoate + H2O = N-formimidoyl-L-glutamate [RHEA:23660]
  Cofactors: Zn(2+), Fe(3+)
  Location: Cytoplasm
  Evidence for the pathway: by sequence model
